# 4-hydroxybenzoate adenylyltransferase
KEGG ortholog K12424
Symbol: fadD22
EC: 6.2.1.50

[Reactions catalysed]
- ATP + 4-Hydroxybenzoate <=> Diphosphate + 4-Hydroxybenzoyl-adenylate (R11608)
- ATP + 4-Hydroxybenzoate + Acyl-carrier protein <=> AMP + Diphosphate + 4-Hydroxybenzoyl-[acp] (R11872)
- 4-Hydroxybenzoyl-adenylate + Acyl-carrier protein <=> AMP + 4-Hydroxybenzoyl-[acp] (R11873)

[Functional classification]
- KEGG Orthology (KO) > Brite Hierarchies > Protein families: metabolism > Lipid biosynthesis proteins
- Enzymes > 6. Ligases > 6.2  Forming carbon-sulfur bonds > 6.2.1  Acid-thiol ligases > 6.2.1.50  4-hydroxybenzoate adenylyltransferase FadD22
- Lipid biosynthesis proteins > Acyl-AMP ligase > Aryl-AMP ligase

[Genes in model organisms]
- Mycobacterium tuberculosis H37Rv: fadD22

[Cross-references]
- COG: COG0318

[References]
- Ferreras JA et al. Mycobacterial phenolic glycolipid virulence factor biosynthesis: mechanism and small-molecule inhibition of polyketide chain initiation. Chem Biol 15:51-61 (2008) doi:10.1016/j.chembiol.2007.11.010
